Efna5
Organism: Mus musculus
Protein name: Ephrin-A5

Ligands in cell-cell communication lists:
Epha7 (Ephrin type-A receptor 7): listed by Baccin 2020, ConnectomeDB2025, OmniPath ligrecextra; most lists have ligand and receptor the other way round; inferred from the human pair; membrane ligand; curators' verdict: not expressed; PMID 22568954, 22976838, 10366629
Epha8 (Ephrin type-A receptor 8): listed by Baccin 2020, ConnectomeDB2025, OmniPath ligrecextra; most lists have ligand and receptor the other way round; inferred from the human pair; membrane ligand; curators' verdict: not expressed; PMID 22568954, 11416136, 9330863
Ephb2 (Ephrin type-B receptor 2): listed by Baccin 2020, ConnectomeDB2025, OmniPath ligrecextra; most lists have ligand and receptor the other way round; inferred from the human pair; membrane ligand; curators' verdict: not expressed; PMID 22568954, 15107857
Epha2 (Ephrin type-A receptor 2): listed by Baccin 2020, ConnectomeDB2025; most lists have ligand and receptor the other way round; inferred from the human pair; membrane ligand; curators' verdict: correct; PMID 15777695, 22568954, 9330863
Epha3 (Ephrin type-A receptor 3): listed by Baccin 2020, ConnectomeDB2025; most lists have ligand and receptor the other way round; inferred from the human pair; membrane ligand; curators' verdict: not expressed; PMID 22568954, 25993310
Epha4 (Ephrin type-A receptor 4): listed by Baccin 2020, ConnectomeDB2025; most lists have ligand and receptor the other way round; inferred from the human pair; membrane ligand; curators' verdict: correct; PMID 22568954, 23959867, 9330863
Epha5 (Ephrin type-A receptor 5): listed by Baccin 2020, ConnectomeDB2025; most lists have ligand and receptor the other way round; inferred from the human pair; membrane ligand; curators' verdict: correct; PMID 22568954, 9330863
Epha6 (Ephrin type-A receptor 6): listed by Baccin 2020, ConnectomeDB2025; most lists have ligand and receptor the other way round; inferred from the human pair; membrane ligand; curators' verdict: not expressed; PMID 22568954
Ephb6 (Ephrin type-B receptor 6): listed by Baccin 2020, OmniPath ligrecextra; most lists have ligand and receptor the other way round; membrane ligand; curators' verdict: not expressed
Adam10 (Disintegrin and metalloproteinase domain-containing protein 10): listed by ConnectomeDB2025; inferred from the human pair; PMID 16239146
Epha1 (Ephrin type-A receptor 1): listed by ConnectomeDB2025; most lists have ligand and receptor the other way round; inferred from the human pair; PMID 22568954
Epha10 (Ephrin type-A receptor 10): listed by ConnectomeDB2025; most lists have ligand and receptor the other way round; inferred from the human pair; PMID 15777695
Ephb1 (Ephrin type-B receptor 1): listed by Baccin 2020; most lists have ligand and receptor the other way round; membrane ligand; curators' verdict: incorrect